CLDN5
Type: protein
Organism: Homo sapiens
Identifier: O00501
Protein name: Claudin-5

Curated causal relations that act on it:
1. ERG (Transcriptional regulator ERG) increases the expression of CLDN5 by transcriptional regulation.
  Evidence (PMID 22235125; Homo sapiens): ETS-related gene (ERG) controls endothelial cell permeability via transcriptional regulation of the claudin 5 (CLDN5) gene.